EC 5.1.1.12: ornithine racemase (BRENDA)
Reaction: L-ornithine = D-ornithine
Class: ornithine racemase
BRENDA pathways: alanine metabolism; ornithine metabolism
MetaCyc pathways: L-alanine degradation I; L-arginine degradation XIV (oxidative Stickland reaction); alanine racemization; anaerobic energy metabolism (invertebrates, cytosol); ansatrienin biosynthesis; staphyloferrin A biosynthesis
KEGG pathways: Biosynthesis of secondary metabolites

Protein:
- Acetoanaerobium sticklandii [Chen 2000]
- the product of this reaction is not identical with D-ornithine, the literature reference is probably incorrect; Acetoanaerobium sticklandii [Somack 1973]
- orr (C1FW08); Acetoanaerobium sticklandii [Fonknechten 2009]
- STM2358 (Q8ZNC6); Salmonella enterica subsp. enterica serovar Typhimurium [Phillips 2017]

Natural substrates and products:
- L-Ornithine <=> D-Ornithine; Acetoanaerobium sticklandii [Fonknechten 2009]
- L-Ornithine <=> D-Ornithine (preferred substrate); Salmonella enterica subsp. enterica serovar Typhimurium [Phillips 2017]

Substrates and products:
- the recombinant gene STM2358 product has ornithine racemase activity, no measureable alanine racemase activity of the enzyme; Salmonella enterica subsp. enterica serovar Typhimurium [Phillips 2017]
- D-alanine <=> L-alanine (conversion is lower than 10% compared to conversion of L-ornithine); Acetoanaerobium sticklandii [Fonknechten 2009]
- L-arginine <=> D-arginine; Salmonella enterica subsp. enterica serovar Typhimurium [Phillips 2017]
- L-asparagine <=> D-asparagine (conversion is lower than 10% compared to conversion of L-ornithine); Acetoanaerobium sticklandii [Fonknechten 2009]
- L-lysine <=> D-lysine (very low activity); Salmonella enterica subsp. enterica serovar Typhimurium [Phillips 2017]
- L-Ornithine -> D-Ornithine (enzyme is strictly specific); Acetoanaerobium sticklandii [Chen 2000]
- L-Ornithine -> D-Ornithine (isomeric form not specified; product: the product of this reaction is not identical with D-ornithine, the literature reference is probably incorrect); Acetoanaerobium sticklandii [Somack 1973]
- L-serine <=> D-serine (conversion is 10% compared to conversion of L-ornithine); Acetoanaerobium sticklandii [Fonknechten 2009]

Cofactors:
- pyridoxal 5'-phosphate; Acetoanaerobium sticklandii [Fonknechten 2009]
- pyridoxal 5'-phosphate (dependent on); Salmonella enterica subsp. enterica serovar Typhimurium [Phillips 2017]

KM:
- 0.52 mM for L-ornithine; Acetoanaerobium sticklandii [Fonknechten 2009]
- 0.77 mM for L-ornithine (pH 8.5, room temperature); Acetoanaerobium sticklandii [Chen 2000]

kcat:
- 1660 s-1 for L-ornithine; Acetoanaerobium sticklandii [Fonknechten 2009]
- 980 s-1 for L-ornithine (pH 8.5, room temperature); Acetoanaerobium sticklandii [Chen 2000]

kcat/KM:
- 3192 mM-1 s-1 for L-ornithine; Acetoanaerobium sticklandii [Fonknechten 2009]

Specific activity:
- 383.8 µmol/min/mg; Acetoanaerobium sticklandii [Chen 2000]

Function:
- evolution (a BLAST search using the translated amino acid sequence of STM2358 results in significant higher similarity (37% identity) with sequences of ornithine racemase than with alanine racemase (27% identity), suggesting that it may be an ornithine racemase); Salmonella enterica subsp. enterica serovar Typhimurium [Phillips 2017]
- metabolism (catalyzes the first step in the ornithine fermentation pathway); Acetoanaerobium sticklandii [Fonknechten 2009]

Subunits:
- dimer (2 * 46800, SDS-PAGE); Acetoanaerobium sticklandii [Chen 2000]
- homodimer (2 * 21500, gel filtration); Acetoanaerobium sticklandii [Fonknechten 2009]

Molecular weight:
- 21500 Da (2 * 21500, gel filtration); Acetoanaerobium sticklandii [Fonknechten 2009]
- 43000 Da (SDS-PAGE); Acetoanaerobium sticklandii [Fonknechten 2009]
- 46800 Da (2 * 46800, SDS-PAGE); Acetoanaerobium sticklandii [Chen 2000]
- 92000 Da (gel filtration); Acetoanaerobium sticklandii [Chen 2000]

Cloning:
- expressed His-tagged recombinant protein; Acetoanaerobium sticklandii [Fonknechten 2009]
- gene STM2358, DNA and amino acid sequence determination and analysis, sequence comparisons, recombinant expression of His-tagged enzyme in Escherichia coli strain BL21(DE3); Salmonella enterica subsp. enterica serovar Typhimurium [Phillips 2017]

Purification:
- recombinant His-tagged enzyme from Escherichia coli strain BL21(DE3) by nickel affinity chromatography; Salmonella enterica subsp. enterica serovar Typhimurium [Phillips 2017]

Names used:
- L-ornithine racemase; Acetoanaerobium sticklandii [Fonknechten 2009]
- or-5; Acetoanaerobium sticklandii [Fonknechten 2009]
- STM2358; Salmonella enterica subsp. enterica serovar Typhimurium [Phillips 2017]

References:
[Somack 1973] Somack, R.; Costilow, R.N. Purification and properties of a pyridoxal phosphate and coenzyme B12 dependent D-alpha-ornithine 5,4-aminomutase (1973), Biochemistry, 12, 2597-2604.
[Chen 2000] Chen, H.P.; Lin, C.F.; Lee, Y.J.; Tsay, S.S.; Wu, S.H. Purification and properties of ornithine racemase from Clostridium sticklandii (2000), J. Bacteriol., 182, 2052-2054.
[Fonknechten 2009] Fonknechten, N.; Perret, A.; Perchat, N.; Tricot, S.; Lechaplais, C.; Vallenet, D.; Vergne, C.; Zaparucha, A.; Le Paslier, D.; Weissenbach, J.; Salanoubat, M. A conserved gene cluster rules anaerobic oxidative degradation of L-ornithine (2009), J. Bacteriol., 191, 3162-3167.
[Phillips 2017] Phillips, R.S.; Poteh, P.; Miller, K.A.; Hoover, T.R. STM2360 encodes a D-ornithine/D-lysine decarboxylase in Salmonella enterica serovar typhimurium (2017), Arch. Biochem. Biophys., 634, 83-87 .